A biochemical reaction

Equation
Arsenite + H2O + 2 Ferricytochrome c <=> Arsenate ion + 2 Ferrocytochrome c + 2 H+

Compounds
  H2O (C00001, H2O)
  H+ (C00080, H)
  Ferricytochrome c (C00125, C42H44FeN8O8S2R4)
  Ferrocytochrome c (C00126, C42H44FeN8O8S2R4)
  Arsenite (C06697, AsO3)
  Arsenate ion (C11215, AsO4)

Substrate-product pairs
  Ferricytochrome c / Ferrocytochrome c (RC00016)

Name of this reaction: arsenite:cytochrome c oxidoreductase
KEGG reaction R09787

Enzymes
  arsenate reductase (cytochrome c) (EC 1.20.2.1)
  1.20.99.1 arsenate reductase (donor) (EC 1.20.9.1)

Cross-references
  RHEA: 59487
